# PtxS - Pseudomonadaceae

Organism: Pseudomonadaceae
Source: RegPrecise 3
Regulator type: Transcription factor
Regulation mode: repressor
Genomes: Azotobacter vinelandii AvOP (8 genes); Pseudomonas putida KT2440 (8 genes); Pseudomonas aeruginosa PAO1 (8 genes); Pseudomonas fluorescens Pf-5 (5 genes)
Most common sites: AAATGAAACCGGTTTCAGAG, TACTGAAACCGGTTTCAAGC, CAATGAAATCGGTTTCAATC, TATTGAAACCGGTTTCATCA, GCATGAAACCGGTTTCAAAA, AAATGAAACCGGTTTCATAA

Regulated gene orthologs, most conserved first:
- ptxS (2-ketogluconate utilization repressor PtxS, LacI family): 4 of 4 genomes (Avin_26870, PP3380, PA2259, PFL_2721)
- kguE (Epimerase KguE): 4 of 4 genomes (Avin_26880, PP3379, PA2260, PFL_2720)
- kguK (2-ketogluconate kinase (EC 2.7.1.13)): 4 of 4 genomes (Avin_26890, PP3378, PA2261, PFL_2719)
- kguT (2-ketogluconate transporter): 4 of 4 genomes (Avin_26900, PP3377, PA2262, PFL_2718)
- kguD (2-ketogluconate 6-phosphate reductase (EC 1.1.1.43)): 4 of 4 genomes (Avin_26910, PP3376, PA2263, PFL_2717)
- gadC (Gluconate 2-dehydrogenase (EC 1.1.99.3), membrane-bound, gamma subunit): 3 of 4 genomes (Avin_00890, PP3384, PA2264)
- gadB (Gluconate 2-dehydrogenase (EC 1.1.99.3), membrane-bound, flavoprotein): 3 of 4 genomes (Avin_00900, PP3383, PA2265)
- gadA (Gluconate 2-dehydrogenase (EC 1.1.99.3), membrane-bound, cytochrome c): 3 of 4 genomes (Avin_00910, PP3382, PA2266)

Biological process: 2-ketogluconate utilization
Effector: 2-keto-D-gluconate
Regulator family: LacI
